MNXR118125: reaction in the MetaNetX namespace

Reaction: a reduced flavin (MNXM728238) + O2 (MNXM735438) + betulin (MNXM736192) = an oxidized flavin (MNXM729100) + Lup-20(29)-en-28-al, 3beta-hydroxy- (MNXM97456) + 2 H2O (WATER)
Not balanced or not checked.
Compounds:
- a reduced flavin (MNXM728238; chebi:62787), C12H11N4O2*, charge 0, SMILES [*]N1C2=CC(C)=C(C)C=C2NC2=C1NC(=O)NC2=O
- O2 (MNXM735438; chebi:15379), O2, charge 0, SMILES O=O
- betulin (MNXM736192; chebi:3086), C30H50O2, charge 0, SMILES C=C(C)[C@@H]1CC[C@]2(CO)CC[C@]3(C)[C@H](CC[C@@H]4[C@@]5(C)CC[C@H](O)C(C)(C)[C@@H]5CC[C@]43C)[C@@H]12
- an oxidized flavin (MNXM729100; chebi:60531), C12H8N4O2*, charge -1, SMILES [*]N1C2=CC(C)=C(C)C=C2N=C2C(=O)[N-]C(=O)N=C21
- Lup-20(29)-en-28-al, 3beta-hydroxy- (MNXM97456; chebi:177424), C30H48O2, charge 0, SMILES C=C(C)[C@@H]1CC[C@]2(C=O)CC[C@]3(C)[C@H](CC[C@@H]4[C@@]5(C)CC[C@H](O)C(C)(C)[C@@H]5CC[C@]43C)[C@@H]12
- H2O (WATER; mnx:WATER), H2O, charge 0, SMILES [H]O[H]

The same reaction in each source database:
- MetaCyc RXN-13498: betulin + a reduced [NADPH-hemoprotein reductase] + dioxygen => betulinic aldehyde + an oxidized [NADPH-hemoprotein reductase] + 2 H2O
